Proposed flow chart for evaluating effects of SARS-CoV-2 on male fertility
Implications of testicular ACE2 and the renin–angiotensin system for SARS-CoV-2 on testis function. R. Clayton Edenfield, et al. Nat Rev Urol. 2022;19(2):116-127. PMC8622117, F5

A systematic approach is essential to guide research. To understand possible effects on male fertility, the first step is to determine viral presence in the testes or semen, using human cohort and post-mortem studies alongside in vivo animal models. In clinical studies, patient cohorts should be divided primarily by their age and disease status. If viral entry is observed, a mechanism for viral entry and possible effects on male fertility and testicular function can then be investigated. If viral entry is not observed, this does not rule out an effect on testicular function, which will still require investigation, owing to concerns raised by clinical data and viral involvement in the renin–angiotensin–aldosterone system pathway, which could have indirect effects on fertility.
